Organism: Homo sapiens

Regulation collected from pathway and interaction resources:
1. Signalling regulators without a cited paper, each activates [this gene product]: MMP20 [Wang]
2. RUNX2 (Runt-related transcription factor 2) induces transcription of [this gene product] [ExTRI, NTNU.Curated; PMID 11451945]

Intercellular roles and location: ecm, extracellular, intracellular, ligand, secreted

Target: AMBN
Identifier: Q9NP70
Protein name: Ameloblastin